A drug group

Class:
* Cardiovascular agent
* DG01456  Adrenergic receptor agonist
* DG01455  beta-Adrenergic receptor agonist
* DG01452  beta2-Adrenergic receptor agonist
* Metabolizing enzyme substrate
* DG01633  CYP3A/CYP3A4 substrate
* DG02913  CYP3A4 substrate

This drug group is Procaterol.
KEGG drug group DG01055

Members:
* D08424  Procaterol (INN)
* D02404  Procaterol hydrochloride (USAN)
* D05366  Procaterol hydrochloride hydrate (JP19)  <JP>

Comment:
* ATC code: R03AC16 R03CC08
